Curated lipid reactions of one Mycobacterium tuberculosis H37Rv enzyme (SwissLipids):

1. ATP + tetracosanoyl-CoA + bicarbonate => ADP + phosphate + 2-carboxytetracosanoyl-CoA + H+ (RHEA:43665)
2. ATP + hexacosanoyl-CoA + bicarbonate => 2-carboxyhexacosanoyl-CoA + H+ + ADP + phosphate (RHEA:43669)

This is accA3-accD4 (Biotin-dependent long chain acyl-coenzyme A carboxylase beta4 subunit, O53578, P96890), Mycobacterium tuberculosis H37Rv.